MNXR103356: Pyridoxamine 5'-phosphate transport via diffusion, mitochondrial

Reaction: pyridoxamine 5'-phosphate [side 1] = pyridoxamine 5'-phosphate [side 2]
Mass and charge balanced. Transport between compartments.
Compounds:
- pyridoxamine 5'-phosphate (MNXM366; chebi:58451), C8H12N2O5P, charge -1, SMILES CC1=C(O)C(C[NH3+])=C(COP(=O)([O-])[O-])C=N1

The same reaction in each source database:
- BiGG PYAM5Ptm (Pyridoxamine 5'-phosphate transport via diffusion, mitochondrial): Pyridoxamine 5'-phosphate [mitochondrion] = Pyridoxamine 5'-phosphate [cytosol]
- ModelSEED rxn33278 (TR_met1074_c_p): Pyridoxamine phosphate [inside] = Pyridoxamine phosphate [outside]
- VMH PYAM5Ptm: Pyridoxamine 5-phosphate [cytosol] => Pyridoxamine 5-phosphate [mitochondrion]
